Organism: Streptococcus pneumoniae (strain P1031)

Member: Galactose-1-phosphate uridylyltransferase, gene galT (SPP_1852), UniProt C1CMG3, EC 2.7.7.12
  alpha-D-galactose 1-phosphate + UDP-alpha-D-glucose = alpha-D-glucose 1-phosphate + UDP-alpha-D-galactose [RHEA:13989]
  Location: Cytoplasm
  Evidence for the pathway: by sequence model

Pathway: galactose metabolism (carbohydrate metabolism) in Streptococcus pneumoniae (strain P1031).
